Organism: Homo sapiens

Regulation collected from pathway and interaction resources:
AR (Androgen receptor) regulates transcription of [this gene product] [HTRIdb; PMID 20610535]
FOXP3 (Forkhead box protein P3) regulates transcription of [this gene product] [HTRIdb; PMID 20554955]

Intercellular roles and location: intracellular, transmembrane, transmembrane predicted

Target: CDKAL1
Identifier: Q5VV42
Protein name: Threonylcarbamoyladenosine tRNA methylthiotransferase